Glycerol degradation via glycerol kinase pathway in Paraburkholderia xenovorans (strain LB400)

Class: Polyol metabolism

Sub-pathway: sn-glycerol 3-phosphate from glycerol
Step 1 of 1: Glycerol kinase, gene glpK (Bxeno_A3758), UniProt Q13UE3, EC 2.7.1.30
  glycerol + ATP = sn-glycerol 3-phosphate + ADP + H(+) [RHEA:21644]
  Regulation: Inhibited by fructose 1,6-bisphosphate (FBP).
  Evidence for the pathway: by sequence model
